Reaction: 2 Fe(II)-[cytochrome b5] + octadecanoyl-CoA + O2 = 2 Fe(III)-[cytochrome b5] + (9Z)-octadecenoyl-CoA + 2 H2O
Not balanced or not checked.
Compounds:
- Fe(II)-[cytochrome b5] (MNXM1090125; rheaG:10438)
- octadecanoyl-CoA (MNXM1104352; chebi:57394), C39H66N7O17P3S, charge -4, SMILES CCCCCCCCCCCCCCCCCC(=O)SCCNC(=O)CCNC(=O)[C@H](O)C(C)(C)COP(=O)([O-])OP(=O)([O-])OC[C@H]1O[C@@H](N2C=NC3=C2N=CN=C3N)[C@H](O)[C@@H]1OP(=O)([O-])[O-]
- O2 (MNXM735438; chebi:15379), O2, charge 0, SMILES O=O
- Fe(III)-[cytochrome b5] (MNXM1090126; rheaG:10439)
- (9Z)-octadecenoyl-CoA (MNXM1364155; chebi:57387), C39H64N7O17P3S, charge -4, SMILES CCCCCCCC/C=C\CCCCCCCC(=O)SCCNC(=O)CCNC(=O)[C@H](O)C(C)(C)COP(=O)([O-])OP(=O)([O-])OC[C@H]1O[C@@H](N2C=NC3=C2N=CN=C3N)[C@H](O)[C@@H]1OP(=O)([O-])[O-]
- H2O (WATER; mnx:WATER), H2O, charge 0, SMILES [H]O[H]

The same reaction in each source database:
- Rhea: octadecanoyl-CoA + 2 Fe(II)-[cytochrome b5] + O2 + 2 H(+) = (9Z)-octadecenoyl-CoA + 2 Fe(III)-[cytochrome b5] + 2 H2O

Names: stearoyl-CoA 9-desaturase
EC numbers: 1.14.19.1 (stearoyl-CoA 9-desaturase)
Source identifiers: Rhea 19721
MetaNetX MNXR166041
